Candidate Homo sapiens genes, from OCR of the figure and alias matching: BAK1, BIN2, NPR1

Caption: DEGs related to phytohormone signaling transduction pathway. (A) Auxin (AUX); (B) salicylic acid (SA); (C) brassinosteroid (BR); and (D) jasmonic acid (JA). Expression values are presented as log2 FPKM values (red for upregulated and green for downregulated), and the vertical columns, from left to right, represent S10, R10, S20, and R20. The color of the background indicates the pattern of gene expression: red for upregulation, green for downregulation, and yellow for both upregulation and downregulation.
Paper: Triticale Improvement: Mining of Genes Related to Yellow Rust Resistance in Triticale Based on Transcriptome Sequencing. Fangyuan Zhao, et al. Front Plant Sci. 2022;13:883147. PMC9125219, F5
Pathway figure: Triticale Improvement: Mining of Genes Related to Yellow Rust Resistance in Triticale Based on Transcriptome Sequencing
